Curated chemical-gene interactions, Comparative Toxicogenomics Database
Organism: Rattus norvegicus

The compound results in increased expression of mRNA:
- Atf6, Bax, Casp3, Eif2ak3, Ern1, Hspa5, Il1b, Il6, Jak2, Map1lc3a, Map1lc3b, Mapk14, Nfkb1, Stat3, Tnf (PMID 34748272)
- Abcb1a (PMID 31739238)

The compound results in increased expression of protein:
- Casp3, Cyp2e1, Tnf (PMID 31739238)
- Bax, Becn1 (PMID 34748272)

The compound results in decreased expression of mRNA:
- Bcl2, Hmox1, Nfe2l2 (PMID 34748272)

The compound results in decreased expression of protein:
- Bcl2 (PMID 34748272)

The compound results in decreased activity of protein:
- Cat (PMID 34748272)

The compound results in increased activity of protein:
- Cat (PMID 31739238)

Interactions in context:
- [Ascorbic Acid co-treated with Sesame Oil] inhibits the reaction [the compound results in increased expression of ABCB1A mRNA] (PMID 31739238)
- Ascorbic Acid inhibits the reaction [the compound results in increased expression of ABCB1A mRNA] (PMID 31739238)
- Sesame Oil inhibits the reaction [the compound results in increased expression of ABCB1A mRNA] (PMID 31739238)
- Hesperidin inhibits the reaction [the compound results in increased expression of ATF6 mRNA] (PMID 34748272)
- Hesperidin inhibits the reaction [the compound results in increased expression of BAX mRNA] (PMID 34748272)
- Hesperidin inhibits the reaction [the compound results in increased expression of BAX protein] (PMID 34748272)
- Hesperidin inhibits the reaction [the compound results in decreased expression of BCL2 mRNA] (PMID 34748272)
- Hesperidin inhibits the reaction [the compound results in decreased expression of BCL2 protein] (PMID 34748272)
- Hesperidin inhibits the reaction [the compound results in increased expression of BECN1 protein] (PMID 34748272)
- [Ascorbic Acid co-treated with Sesame Oil] inhibits the reaction [the compound results in increased expression of CASP3 protein] (PMID 31739238)
- Ascorbic Acid inhibits the reaction [the compound results in increased expression of CASP3 protein] (PMID 31739238)
- Hesperidin inhibits the reaction [the compound results in increased expression of CASP3 mRNA] (PMID 34748272)
- Hesperidin inhibits the reaction [the compound results in increased expression of CASP3 protein] (PMID 34748272)
- Sesame Oil inhibits the reaction [the compound results in increased expression of CASP3 protein] (PMID 31739238)
- [Ascorbic Acid co-treated with Sesame Oil] inhibits the reaction [the compound results in increased activity of CAT protein] (PMID 31739238)
- Ascorbic Acid inhibits the reaction [the compound results in increased activity of CAT protein] (PMID 31739238)
- Hesperidin inhibits the reaction [the compound results in decreased activity of CAT protein] (PMID 34748272)
- Sesame Oil inhibits the reaction [the compound results in increased activity of CAT protein] (PMID 31739238)
- [Ascorbic Acid co-treated with Sesame Oil] inhibits the reaction [the compound results in increased expression of CYP2E1 protein] (PMID 31739238)
- Ascorbic Acid inhibits the reaction [the compound results in increased expression of CYP2E1 protein] (PMID 31739238)
- Sesame Oil inhibits the reaction [the compound results in increased expression of CYP2E1 protein] (PMID 31739238)
- Hesperidin inhibits the reaction [the compound results in increased expression of EIF2AK3 mRNA] (PMID 34748272)
- Hesperidin inhibits the reaction [the compound results in increased expression of ERN1 mRNA] (PMID 34748272)
- Hesperidin inhibits the reaction [the compound results in decreased expression of HMOX1 mRNA] (PMID 34748272)
- Hesperidin inhibits the reaction [the compound results in increased expression of HSPA5 mRNA] (PMID 34748272)
- Hesperidin inhibits the reaction [the compound results in increased expression of IL1B mRNA] (PMID 34748272)
- Hesperidin inhibits the reaction [the compound results in increased expression of IL6 mRNA] (PMID 34748272)
- Hesperidin inhibits the reaction [the compound results in increased expression of JAK2 mRNA] (PMID 34748272)
- Hesperidin inhibits the reaction [the compound results in increased expression of MAP1LC3A mRNA] (PMID 34748272)
- Hesperidin inhibits the reaction [the compound results in increased expression of MAP1LC3B mRNA] (PMID 34748272)
- Hesperidin inhibits the reaction [the compound results in increased expression of MAPK14 mRNA] (PMID 34748272)
- Hesperidin inhibits the reaction [the compound results in decreased expression of NFE2L2 mRNA] (PMID 34748272)
- Hesperidin inhibits the reaction [the compound results in increased expression of NFKB1 mRNA] (PMID 34748272)
- Hesperidin inhibits the reaction [the compound results in increased expression of STAT3 mRNA] (PMID 34748272)
- [Ascorbic Acid co-treated with Sesame Oil] inhibits the reaction [the compound results in increased expression of TNF protein] (PMID 31739238)
- Ascorbic Acid inhibits the reaction [the compound results in increased expression of TNF protein] (PMID 31739238)
- Hesperidin inhibits the reaction [the compound results in increased expression of TNF mRNA] (PMID 34748272)
- Sesame Oil inhibits the reaction [the compound results in increased expression of TNF protein] (PMID 31739238)

Effects on cell and tissue processes:
- the compound results in increased alkaline phosphatase activity, in Serum (PMID 31739238)
- [Ascorbic Acid co-treated with Sesame Oil] inhibits the reaction [the compound results in increased alkaline phosphatase activity], in Serum (PMID 31739238)
- Ascorbic Acid inhibits the reaction [the compound results in increased alkaline phosphatase activity], in Serum (PMID 31739238)
- Sesame Oil inhibits the reaction [the compound results in increased alkaline phosphatase activity], in Serum (PMID 31739238)
- the compound affects glutathione metabolic process, in Liver (PMID 31739238)
- the compound affects glutathione metabolic process, in Brain (PMID 31739238)
- [the compound affects glutathione metabolic process] which results in decreased abundance of Glutathione, in Liver (PMID 31739238)
- [the compound affects glutathione metabolic process] which results in decreased abundance of Glutathione, in Brain (PMID 31739238)
- the compound results in increased glutathione metabolic process, in Testis (PMID 34748272)
- [the compound results in increased glutathione metabolic process] which results in decreased abundance of Glutathione, in Testis (PMID 34748272)
- [Ascorbic Acid co-treated with Sesame Oil] inhibits the reaction [[the compound affects glutathione metabolic process] which results in decreased abundance of Glutathione], in Liver (PMID 31739238)
- [Ascorbic Acid co-treated with Sesame Oil] inhibits the reaction [[the compound affects glutathione metabolic process] which results in decreased abundance of Glutathione], in Brain (PMID 31739238)
- Ascorbic Acid inhibits the reaction [[the compound affects glutathione metabolic process] which results in decreased abundance of Glutathione], in Liver (PMID 31739238)
- Ascorbic Acid inhibits the reaction [[the compound affects glutathione metabolic process] which results in decreased abundance of Glutathione], in Brain (PMID 31739238)
- Hesperidin inhibits the reaction [the compound results in increased glutathione metabolic process], in Testis (PMID 34748272)
- Hesperidin inhibits the reaction [[the compound results in increased glutathione metabolic process] which results in decreased abundance of Glutathione], in Testis (PMID 34748272)
- Sesame Oil inhibits the reaction [[the compound affects glutathione metabolic process] which results in decreased abundance of Glutathione], in Liver (PMID 31739238)
- Sesame Oil inhibits the reaction [[the compound affects glutathione metabolic process] which results in decreased abundance of Glutathione], in Brain (PMID 31739238)
- the compound results in increased L-alanine:2-oxoglutarate aminotransferase activity, in Serum (PMID 31739238)
- [Ascorbic Acid co-treated with Sesame Oil] inhibits the reaction [the compound results in increased L-alanine:2-oxoglutarate aminotransferase activity], in Serum (PMID 31739238)
- Ascorbic Acid inhibits the reaction [the compound results in increased L-alanine:2-oxoglutarate aminotransferase activity], in Serum (PMID 31739238)
- Sesame Oil inhibits the reaction [the compound results in increased L-alanine:2-oxoglutarate aminotransferase activity], in Serum (PMID 31739238)
- the compound results in increased L-aspartate:2-oxoglutarate aminotransferase activity, in Serum (PMID 31739238)
- [Ascorbic Acid co-treated with Sesame Oil] inhibits the reaction [the compound results in increased L-aspartate:2-oxoglutarate aminotransferase activity], in Serum (PMID 31739238)
- Ascorbic Acid inhibits the reaction [the compound results in increased L-aspartate:2-oxoglutarate aminotransferase activity], in Serum (PMID 31739238)
- Sesame Oil inhibits the reaction [the compound results in increased L-aspartate:2-oxoglutarate aminotransferase activity], in Serum (PMID 31739238)
- the compound affects lipid catabolic process, in Liver (PMID 31739238)
- the compound affects lipid catabolic process, in Brain (PMID 31739238)
- [the compound affects lipid catabolic process] which results in increased abundance of Malondialdehyde, in Liver (PMID 31739238)
- [the compound affects lipid catabolic process] which results in increased abundance of Malondialdehyde, in Brain (PMID 31739238)
- [Ascorbic Acid co-treated with Sesame Oil] inhibits the reaction [[the compound affects lipid catabolic process] which results in increased abundance of Malondialdehyde], in Liver (PMID 31739238)
- [Ascorbic Acid co-treated with Sesame Oil] inhibits the reaction [[the compound affects lipid catabolic process] which results in increased abundance of Malondialdehyde], in Brain (PMID 31739238)
- Ascorbic Acid inhibits the reaction [[the compound affects lipid catabolic process] which results in increased abundance of Malondialdehyde], in Liver (PMID 31739238)
- Ascorbic Acid inhibits the reaction [[the compound affects lipid catabolic process] which results in increased abundance of Malondialdehyde], in Brain (PMID 31739238)
- Sesame Oil inhibits the reaction [[the compound affects lipid catabolic process] which results in increased abundance of Malondialdehyde], in Liver (PMID 31739238)
- Sesame Oil inhibits the reaction [[the compound affects lipid catabolic process] which results in increased abundance of Malondialdehyde], in Brain (PMID 31739238)
- the compound results in increased lipid oxidation, in Testis (PMID 34748272)
- [the compound results in increased lipid oxidation] which results in increased abundance of Malondialdehyde, in Testis (PMID 34748272)
- Hesperidin inhibits the reaction [the compound results in increased lipid oxidation], in Testis (PMID 34748272)
- Hesperidin inhibits the reaction [[the compound results in increased lipid oxidation] which results in increased abundance of Malondialdehyde], in Testis (PMID 34748272)
- the compound results in increased negative regulation of glutathione peroxidase activity, in Testis (PMID 34748272)
- Hesperidin inhibits the reaction [the compound results in increased negative regulation of glutathione peroxidase activity], in Testis (PMID 34748272)
- the compound results in increased negative regulation of superoxide dismutase activity, in Testis (PMID 34748272)
- Hesperidin inhibits the reaction [the compound results in increased negative regulation of superoxide dismutase activity], in Testis (PMID 34748272)

Compound: abamectin (MeSH C048324)
